PLCXD2-AS1 (Homo sapiens): relations recorded in Comparative Toxicogenomics Database

PLCXD2-AS1 is affected by Lactic Acid [PMID 30851411].